Organisms with evidence: Saccharomyces cerevisiae
Source: MetaCyc

Steps:
1. 10-trans-heptadecenoyl-CoA + 2 coenzyme A + 2 NAD+ + 2 H2O + 2 oxygen => 6-trans-tridecenoyl-CoA + 2 acetyl-CoA + 2 NADH + 2 hydrogen peroxide + 2 H+
   no enzyme is linked to this step in the database
2. 6-trans-tridecenoyl-CoA + oxygen => 2-trans-6-trans-tridecadienoyl-CoA + hydrogen peroxide (EC 1.3.3.6)
   enzyme: fatty acyl-CoA oxidase [Saccharomyces cerevisiae], encoded by POX1 (YGL205W); located in peroxisome
3. 2-trans-6-trans-tridecadienoyl-CoA + H2O => (3R)-hydroxy, 6-trans-tridecenoyl-CoA (EC 4.2.1.119)
   enzyme: trans--2-enoyl-CoA hydratase 2 [Saccharomyces cerevisiae], encoded by FOX2 (YKR009C)
4. (3R)-hydroxy, 6-trans-tridecenoyl-CoA + NAD+ => 6-trans-3-oxo-tridecenoyl-CoA + NADH + H+ (EC 1.1.1.M19)
   enzyme: 3-hydroxyacyl-CoA dehydrogenase [Saccharomyces cerevisiae], encoded by FOX2 (YKR009C)
5. 6-trans-3-oxo-tridecenoyl-CoA + coenzyme A => 4-trans-undecenoyl-CoA + acetyl-CoA (EC 2.3.1.16)
   enzyme: 3-ketoacyl-CoA thiolase [Saccharomyces cerevisiae], encoded by POT1 (YIL160C)
6. 4-trans-undecenoyl-CoA + oxygen => (2E, 4E)-undeca-2,4-dienoyl-CoA + hydrogen peroxide (EC 1.3.3.6)
   enzyme: fatty acyl-CoA oxidase [Saccharomyces cerevisiae], encoded by POX1 (YGL205W); located in peroxisome
7. (2E, 4E)-undeca-2,4-dienoyl-CoA + NADPH + H+ => (3E)-undec-3-enoyl-CoA + NADP+ (EC 1.3.1.124)
   enzyme: 2,4-dienoyl-CoA reductase [Saccharomyces cerevisiae], encoded by SPS19 (YNL202W)
8. (3E)-undec-3-enoyl-CoA <=> (2E)-undec-2-enoyl-CoA (EC 5.3.3.8)
   enzyme: Δ3-Δ2-enoyl-CoA isomerase [Saccharomyces cerevisiae], encoded by ECI1 (YLR284C)
9. (2E)-undec-2-enoyl-CoA + H2O => (3R)-hydroxy-undecanoyl-CoA (EC 4.2.1.119)
   enzyme: trans--2-enoyl-CoA hydratase 2 [Saccharomyces cerevisiae], encoded by FOX2 (YKR009C)
10. (3R)-hydroxy-undecanoyl-CoA + coenzyme A + NAD+ + H2O + oxygen => (3R)-hydroxynonanoyl-CoA + acetyl-CoA + NADH + hydrogen peroxide + H+
   no enzyme is linked to this step in the database
11. (3R)-hydroxynonanoyl-CoA + coenzyme A + NAD+ + H2O + oxygen => 3-hydroxy-heptanoyl-CoA + acetyl-CoA + NADH + hydrogen peroxide + H+
   no enzyme is linked to this step in the database
12. 3-hydroxy-heptanoyl-CoA + coenzyme A + NAD+ + H2O + oxygen => 3-hydroxypentanoyl-CoA + acetyl-CoA + NADH + hydrogen peroxide + H+
   no enzyme is linked to this step in the database

Genes (5): POX1, FOX2, POT1, SPS19, ECI1

Pathway name: 10-trans-heptadecenoyl-CoA degradation (reductase-dependent, yeast)

Identifier: PWY-7338
Pathway class: Fatty Acid Degradation
Linked pathways: (2E, 4E)-undeca-2,4-dienoyl-CoA -> 10-trans-heptadecenoyl-CoA degradation (MFE-dependent, yeast); 3-hydroxypentanoyl-CoA -> fatty acid beta-oxidation VII (yeast peroxisome) -> after 1 cycle of β-oxidation; 3-hydroxy-heptanoyl-CoA -> after 1 cycle of β-oxidation; (3R)-hydroxynonanoyl-CoA -> after 1 cycle of β-oxidation; 6-trans-tridecenoyl-CoA -> after 2 cycles of β-oxidation
Expected taxonomic range: Fungi
